oxalate degradation I (MetaCyc pathway; reactions matched in BKMS-react)

1. oxalate + oxidized ferredoxin = 2 CO2 + reduced ferredoxin
   enzyme: oxalate oxidoreductase (EC 1.2.7.10)
   note: natural substrates, generic, protein
   ids: MetaCyc RXN-12077; BRENDA BR49568
Gene names in square brackets are Swiss-Prot proteins with that EC number.